Pathway figure: Developments in Mannose‐Based Treatments for Uropathogenic Escherichia coli‐Induced Urinary Tract Infections
Paper: PMC7894189
